MNXR205672: reaction in the MetaNetX namespace

Reaction: Dolichol phosphate, human uterine homolog (MNXM1107956) + (GlcNAc)2 (Man)9 (PP-Dol)1 (MNXM1563763) = (GlcNAc)2 (Man)8 (PP-Dol)1 (MNXM1563773) + Dolichyl phosphate D-mannose (MNXM2667)
Not balanced or not checked.
Compounds:
- Dolichol phosphate, human uterine homolog (MNXM1107956; biggM:dolp_U), C25H43O4P, charge -2, SMILES CC(C)=CCC/C(C)=C/CC/C(C)=C/CC/C(C)=C\CCC(C)CCOP(=O)([O-])[O-]
- (GlcNAc)2 (Man)9 (PP-Dol)1 (MNXM1563763; vmhM:M01867), C25H39N5O29P5*3, charge 0, SMILES [*][C@@H]1O[C@H](COP(=O)(O)O[C@H]2[C@@H](O)[C@H]([*])O[C@@H]2COP(=O)(O)O[C@H]2[C@@H](O)[C@H]([*])O[C@@H]2COP(=O)(O)OP(=O)(O)OP(=O)(O)OC[C@H]2O[C@@H](N3C=NC4=C3N=C(N)NC4=O)[C@H](O)[C@@H]2O)[C@@H](O)[C@H]1O
- (GlcNAc)2 (Man)8 (PP-Dol)1 (MNXM1563773; vmhM:M01898), C25H39N5O29P5*3, charge 0, SMILES [*][C@@H]1O[C@H](COP(=O)(O)O[C@H]2[C@@H](O)[C@H]([*])O[C@@H]2COP(=O)(O)O[C@H]2[C@@H](O)[C@H]([*])O[C@@H]2COP(=O)(O)OP(=O)(O)OP(=O)(O)OC[C@H]2O[C@@H](N3C=NC4=C3N=C(N)NC4=O)[C@H](O)[C@@H]2O)[C@@H](O)[C@H]1O
- Dolichyl phosphate D-mannose (MNXM2667; sabiorkM:6903), C31H55O9P, charge 0, SMILES CC(C)=CCC/C(C)=C/CC/C(C)=C/CC/C(C)=C\CCC(C)CCOP(=O)(O)O[C@@H]1O[C@H](CO)[C@@H](O)[C@H](O)[C@@H]1O

The same reaction in each source database:
- VMH HMR_7277: Dolichyl phosphate D-mannose, human liver homolog + (GlcNAc)2 (Man)8 (PP-Dol)1 => dolichyl phosphate(2-) + (GlcNAc)2 (Man)9 (PP-Dol)1
